RPS11B (SGD:S000000252)
Organism: Saccharomyces cerevisiae S288C
Type: Gene Ontology causal activity model

Annotated activities:
- RPS11B acts in ribosomal small subunit assembly [mutant phenotype: PMID 8070651]
- RPS11B acts in maturation of SSU-rRNA from tricistronic rRNA transcript (SSU-rRNA, 5.8S rRNA, LSU-rRNA) [genetic interaction: PMID 16246728]
- RPS11B has structural constituent of ribosome [direct assay: PMID 6814480]
Other statements:
- RPS11B (part of 90S preribosome) [high throughput direct assay: PMID 12150911]
- RPS11B (part of cytosolic small ribosomal subunit) [direct assay: PMID 6814480]